Cldn5: innate immunity interactions
Curated in InnateDB. Organism: Mus musculus.

- Esr1 physically associates with Cldn5 promoter (physical association; Cldn5 DNA). chromatin immunoprecipitation assay, endothelial cell, brain microvascular endothelial cell, PMID 24846172
- Esr2 physically associates with Cldn5 promoter (physical association; Cldn5 DNA). chromatin immunoprecipitation assay, endothelial cell, brain microvascular endothelial cell, PMID 24846172